Pyruvate Dehydrogenase Complex Deficiency (SMP0000212, PW000117)

Organism: Homo sapiens
Category: Metabolite Pathway / Disease

Summary:
Pyruvate dehydrogenase complex deficiency results from a mutation in the E1-alpha polypeptide gene (PDHA1). PDHA1 encodes the pyruvate dehydrogenase complex (PDC) a critical complex that converts pyruvate from glycolysis to acetyl CoA for the citric acid cycle. This conversion step links glycolysis and the citric acid cycle. A defect in this complex causes accumulation of lactate and pyruvate in the blood; lactate and pyruvic acid in the spinal fluid; and lactate in the urine. Symptoms include lactic and metabolic acidosis, motor retardation, dystonia, growth and mental retardation, and respiratory distress.

Reactions:
1. Adenosine monophosphate + Acetoacetyl-CoA + Pyrophosphate => Acetyl adenylate + Adenosine triphosphate + Acetaldehyde; enzyme: Acetyl-coenzyme A synthetase, cytoplasmic (ACSS2); EC 6.2.1.1; in Cytosol
2. Acetaldehyde + NAD + Water => Hydrogen Ion + Acetic acid + NADH; enzyme: Aldehyde dehydrogenase, mitochondrial (ALDH2); EC 1.2.1.3; in Mitochondrion
3. Adenosine triphosphate + Acetic acid <=> Acetyl adenylate + Pyrophosphate; enzyme: Acetyl-coenzyme A synthetase, cytoplasmic (ACSS2); EC 6.2.1.1; in Cytoplasm
4. NAD + L-Malic acid <=> Hydrogen Ion + NADH + Oxalacetic acid; enzyme: Malate dehydrogenase, cytoplasmic (MDH1); in Cytoplasm
5. Oxalacetic acid + Guanosine triphosphate <=> Carbon dioxide + Phosphoenolpyruvic acid + Guanosine diphosphate; enzyme: Phosphoenolpyruvate carboxykinase, cytosolic [GTP] (PCK1); EC 4.1.1.32; in Cytoplasm
6. Acetoacetyl-CoA + Coenzyme A => 2 Acetyl-CoA; enzyme: Acetyl-CoA acetyltransferase, mitochondrial (ACAT1); EC 2.3.1.9; in Mitochondrion
7. Hydrogen carbonate + Adenosine triphosphate + Acetyl-CoA => Malonyl-CoA + Phosphoric acid + Adenosine diphosphate; enzyme: Acetyl-CoA carboxylase 1 (ACACA); in Cytoplasm
8. Water + Acetyl-CoA => Coenzyme A + Acetic acid; enzyme: Acyl-coenzyme A thioesterase 12 (ACOT12); EC 3.1.2.1; in Cytoplasm
9. Hydrogen Ion + NADPH + Lactaldehyde => Propylene glycol + NADP; enzyme: Aldose reductase (AKR1B1); EC 1.1.1.21; in Cytoplasm
10. Water + S-Lactoylglutathione => D-Lactic acid + Hydrogen Ion + Glutathione; enzyme: Hydroxyacylglutathione hydrolase, mitochondrial (HAGH); EC 3.1.2.6; in Cytoplasm
11. 2 Ferricytochrome c + D-Lactic acid <=> 2 Ferrocytochrome c + 2 Hydrogen Ion + Pyruvic acid; enzyme: Probable D-lactate dehydrogenase, mitochondrial (LDHD); EC 1.1.2.4; in Mitochondrion
12. Pyruvic acid + Hydrogen carbonate + Adenosine triphosphate => Oxalacetic acid + Adenosine diphosphate + Phosphate; enzyme: Pyruvate carboxylase, mitochondrial (PC); EC 6.4.1.1; in Cytoplasm
13. Pyruvic acid + Adenosine triphosphate <=> Adenosine diphosphate + Phosphoenolpyruvic acid; enzyme: Pyruvate kinase PKLR (PKLR); EC 2.7.1.40; in Cytoplasm
14. D-Lactaldehyde + NAD <=> Hydrogen Ion + Pyruvaldehyde + NADH; enzyme: Glyoxylate reductase/hydroxypyruvate reductase (GRHPR); in Cytoplasm
15. Acetylphosphate + Water => Acetic acid + Phosphoric acid; enzyme: Acylphosphatase-1 (ACYP1); EC 3.6.1.7; in Cytoplasm
16. S-Lactoylglutathione <=> Pyruvaldehyde + Glutathione; enzyme: Lactoylglutathione lyase (GLO1); EC 4.4.1.5; in Cytoplasm
17. L-Lactic acid + NAD <=> Pyruvic acid + Hydrogen Ion + NADH; enzyme: L-lactate dehydrogenase A chain (LDHA); EC 1.1.1.27; in Cytoplasm
18. L-Malic acid [Mitochondrion] + NADP [Mitochondrion] <=> Carbon dioxide [Mitochondrion] + Hydrogen Ion [Cytoplasm] + Pyruvic acid [Cytoplasm] + NADPH [Mitochondrion]; enzyme: NADP-dependent malic enzyme (ME1) in Mitochondrion; EC 1.1.1.40
19. Lipoamide + Pyruvic acid => Carbon dioxide + S-Acetyldihydrolipoamide-E; enzyme: Pyruvate dehydrogenase E1 (PDHB, PDHA1); EC 1.2.4.1; in Mitochondrion
20. Coenzyme A + S-Acetyldihydrolipoamide-E => Dihydrolipoamide + Acetyl-CoA; enzyme: Dihydrolipoyllysine-residue acetyltransferase component of pyruvate dehydrogenase complex, mitochondrial (DLAT); EC 2.3.1.12; in Cytoplasm
21. NAD + Dihydrolipoamide => Lipoamide + Hydrogen Ion + NADH; enzyme: Dihydrolipoyl dehydrogenase E3 (DLD); EC 1.8.1.4; in Mitochondrion

Linked pathways:
Ketone Body Metabolism (SMP0000071) via Acetoacetyl-CoA; Valine, Leucine, and Isoleucine Degradation (SMP0000032) via Pyruvic acid; Glycolysis (SMP0000040) via Phosphoenolpyruvic acid; Nicotinate and Nicotinamide Metabolism (SMP0000048) via Pyruvic acid; Citric Acid Cycle (SMP0000057) via Oxalacetic acid; Glycine and Serine Metabolism (SMP0000004) via Pyruvaldehyde; Propanoate Metabolism (SMP0000016) via Acetyl-CoA

Proteins:
Glyoxylate reductase/hydroxypyruvate reductase (GRHPR, Q9UBQ7); Lactoylglutathione lyase (GLO1, Q04760); Aldehyde dehydrogenase, mitochondrial (ALDH2, P05091); Acyl-coenzyme A thioesterase 12 (ACOT12, Q8WYK0); Acetyl-coenzyme A synthetase, cytoplasmic (ACSS2, Q9NR19); Acetyl-CoA acetyltransferase, mitochondrial (ACAT1, P24752); Pyruvate dehydrogenase E1 component subunit beta, mitochondrial (PDHB, P11177); Pyruvate carboxylase, mitochondrial (PC, P11498); Ferricytochrome c; Ferrocytochrome c; Hydroxyacylglutathione hydrolase, mitochondrial (HAGH, Q16775); Acylphosphatase-1 (ACYP1, P07311); Phosphoenolpyruvate carboxykinase, cytosolic [GTP] (PCK1, P35558); Pyruvate kinase isozymes R/L (PKLR, P30613); Malate dehydrogenase, cytoplasmic (MDH1, P40925); NADP-dependent malic enzyme (ME1, P48163); Probable D-lactate dehydrogenase, mitochondrial (LDHD, Q86WU2); L-lactate dehydrogenase A chain (LDHA, P00338); Acetyl-CoA carboxylase 1 (ACACA, Q13085); Pyruvate dehydrogenase E1 component subunit alpha, somatic form, mitochondrial (PDHA1, P08559); Dihydrolipoyllysine-residue acetyltransferase component of pyruvate dehydrogenase complex, mitochondrial (DLAT, P10515); Dihydrolipoyl dehydrogenase, mitochondrial (DLD, P09622); Aldose reductase (AKR1B1, P15121)

Metabolites:
Acetaldehyde; Acetic acid; Acetoacetyl-CoA; Acetyl adenylate; Acetyl-CoA; Acetylphosphate; Adenosine diphosphate; Adenosine monophosphate; Adenosine triphosphate; Carbon dioxide; Coenzyme A; D-Lactaldehyde; D-Lactic acid; Dihydrolipoamide; Glutathione; Guanosine diphosphate; Guanosine triphosphate; Hydrogen Ion; Hydrogen carbonate; L-Lactic acid; L-Malic acid; Lactaldehyde; Lipoamide; Malonyl-CoA; NAD; NADH; NADP; NADPH; Oxalacetic acid; Phosphate; Phosphoenolpyruvic acid; Phosphoric acid; Propylene glycol; Pyrophosphate; Pyruvaldehyde; Pyruvic acid; S-Acetyldihydrolipoamide-E; S-Lactoylglutathione; Water

References:
PMID 5110887, PMID 7853374, PMID 9686362, PMID 8032855, PMID 2517465, PMID 24363178, PMID 7918683, PMID 8048912, PMID 14702039, PMID 18351441, PMID 1896471, PMID 3126495, PMID 1445295, PMID 8490617, PMID 8325643